atp6v1aa (ZFIN:ZDB-GENE-040426-1143)
GO-CAM causal activity model. Organism: Danio rerio.

Annotated activities:
- atp6v1aa acts causally upstream of or within intracellular calcium ion homeostasis [mutant phenotype: PMID 17272665]
- atp6v1aa acts causally upstream of or within proton transmembrane transport [mutant phenotype: PMID 17272665]
- atp6v1aa acts causally upstream of or within intracellular sodium ion homeostasis [mutant phenotype: PMID 17272665]
- atp6v1aa has proton transmembrane transporter activity [mutant phenotype: PMID 17272665]